A KEGG ortholog group

## Pathways
Shigellosis (map05131)

## Networks
Shigella (nt06182)
TNF signaling (nt06516)
Shigella IpaH1.4/2.5 to TNF-NFKB signaling pathway (N00945)

## Functional classification
Enzymes > 2. Transferases > 2.3  Acyltransferases > 2.3.2  Aminoacyltransferases > 2.3.2.27  RING-type E3 ubiquitin transferase

The ortholog described above: E3 ubiquitin-protein ligase IpaH1.4/2.5
KEGG ortholog K23828
Symbol: ipaH1.4_2.5
EC: 2.3.2.27

## Cross-references
COG: COG4886

## References
de Jong MF et al. Shigella flexneri suppresses NF-kappaB activation by inhibiting linear ubiquitin chain ligation. Nat Microbiol 1:16084 (2016) doi:10.1038/nmicrobiol.2016.84
Buchrieser C et al. The virulence plasmid pWR100 and the repertoire of proteins secreted by the type III secretion apparatus of Shigella flexneri. Mol Microbiol 38:760-71 (2000) doi:10.1046/j.1365-2958.2000.02179.x
